MNXR192318: N-demethylindolmycin N-methyltransferase

Reaction: S-adenosyl-L-homocysteine (MNXM1102167) + indolmycin (MNXM1107525) = N-demethylindolmycin (MNXM1105094) + S-adenosyl-L-methionine (MNXM1363767)
Mass and charge balanced.
Compounds:
- S-adenosyl-L-homocysteine (MNXM1102167; chebi:57856), C14H20N6O5S, charge 0, SMILES NC1=NC=NC2=C1N=CN2[C@@H]1O[C@H](CSCC[C@H]([NH3+])C(=O)[O-])[C@@H](O)[C@H]1O
- indolmycin (MNXM1107525; chebi:91179), C14H16N3O2, charge 1, SMILES CNC1=[NH+]C(=O)[C@H]([C@H](C)C2=CNC3=CC=CC=C32)O1
- N-demethylindolmycin (MNXM1105094; metacycM:CPD-18933), C13H13N3O2, charge 0, SMILES C[C@H](C1=CNC2=C1C=CC=C2)[C-]1OC(N)=[NH+]C1=O
- S-adenosyl-L-methionine (MNXM1363767; chebi:59789), C15H23N6O5S, charge 1, SMILES C[S+](CC[C@H]([NH3+])C(=O)[O-])C[C@H]1O[C@@H](N2C=NC3=C2N=CN=C3N)[C@H](O)[C@@H]1O
EC numbers: 2.1.1.328 (N-demethylindolmycin N-methyltransferase)

The same reaction in each source database:
- MetaCyc RXN-17534: S-adenosyl-L-methionine + N-demethylindolmycin => S-adenosyl-L-homocysteine + indolmycin + H+
